NOTCH4
Organism: Homo sapiens
Protein name: Neurogenic locus notch homolog protein 4

Ligands in cell-cell communication lists:
1. DLL4 (Delta-like protein 4): listed by Baccin 2019 (via LIANA), CellCall (via LIANA), CellChatDB (via LIANA), CellChatDB v2, CellPhoneDB (via LIANA), CellPhoneDB v5, CellTalkDB, Cellinker (via LIANA), ConnectomeDB2025, EMBRACE (via LIANA), HPMR (via LIANA), ICELLNET v2, LIANA consensus, LRdb, NicheNet v1, NicheNet v2, OmniPath ligrecextra, Pavlicev 2017, Ramilowski 2015, Raredon 2019, connectomeDB2020, iTALK; NOTCH signalling; cell-cell contact; Signaling by Notch; ligand-receptor; Notch pathway; plasma membrane ligand; literature supported; stimulation; NOTCH; PMID 22353464, 16921404, 16219802, 12814948, 10837027, 18988627, 23331499
2. JAG1 (Protein jagged-1): listed by Baccin 2019 (via LIANA), CellCall (via LIANA), CellChatDB (via LIANA), CellChatDB v2, CellPhoneDB (via LIANA), CellPhoneDB v5, CellTalkDB, Cellinker (via LIANA), ConnectomeDB2025, EMBRACE (via LIANA), ICELLNET v2, LIANA consensus, LRdb, NicheNet v1, NicheNet v2, OmniPath ligrecextra, Pavlicev 2017, Ramilowski 2015, Raredon 2019, connectomeDB2020, iTALK; NOTCH signalling; cell-cell contact; Signaling by Notch; ligand-receptor; Notch pathway; plasma membrane ligand; inferred from the human pair; literature supported; stimulation; NOTCH; PMID 22353464, 16921404, 24563863, 36044575, 29910816, 22330899, 22363130
3. DLL3 (Delta-like protein 3): listed by CellCall (via LIANA), CellChatDB (via LIANA), CellChatDB v2, CellPhoneDB (via LIANA), CellPhoneDB v5, CellTalkDB, Cellinker (via LIANA), EMBRACE (via LIANA), ICELLNET (via LIANA), ICELLNET v2, LIANA consensus, LRdb, NicheNet v1, NicheNet v2, OmniPath ligrecextra, Pavlicev 2017, Ramilowski 2015, connectomeDB2020, iTALK; NOTCH signalling; cell-cell contact; Signaling by Notch; ligand-receptor; Notch pathway; plasma membrane ligand; putative; stimulation; PMID 22353464, 16921404, 29910816
4. DLL1 (Delta-like protein 1): listed by CellCall (via LIANA), CellChatDB (via LIANA), CellChatDB v2, CellPhoneDB (via LIANA), CellPhoneDB v5, CellTalkDB, Cellinker (via LIANA), EMBRACE (via LIANA), ICELLNET v2, LIANA consensus, LRdb, NicheNet v1, NicheNet v2, OmniPath ligrecextra, Pavlicev 2017, Ramilowski 2015, connectomeDB2020, iTALK; NOTCH signalling; cell-cell contact; Signaling by Notch; ligand-receptor; Notch pathway; plasma membrane ligand; putative; stimulation; PMID 22353464, 16921404, 29910816
5. JAG2 (Protein jagged-2): listed by CellCall (via LIANA), CellChatDB (via LIANA), CellChatDB v2, CellPhoneDB (via LIANA), CellPhoneDB v5, CellTalkDB, Cellinker (via LIANA), EMBRACE (via LIANA), ICELLNET v2, LIANA consensus, LRdb, NicheNet v1, NicheNet v2, OmniPath ligrecextra, Pavlicev 2017, Ramilowski 2015, connectomeDB2020, iTALK; NOTCH signalling; cell-cell contact; Signaling by Notch; ligand-receptor; Notch pathway; plasma membrane ligand; putative; stimulation; PMID 22353464, 16921404, 29910816
6. DLK1 (Protein delta homolog 1): listed by CellChatDB (via LIANA), CellChatDB v2, CellPhoneDB (via LIANA), CellPhoneDB v5, Cellinker (via LIANA), EMBRACE (via LIANA), ICELLNET v2, LIANA consensus, LRdb, NicheNet v1, NicheNet v2, OmniPath ligrecextra, Pavlicev 2017, Ramilowski 2015, connectomeDB2020, iTALK; NOTCH signalling; cell-cell contact; Signaling by Notch; ligand-receptor; Notch pathway; plasma membrane; secreted ligand; putative; PMID 22353464
7. PSEN1 (Presenilin-1): listed by CellTalkDB, Cellinker (via LIANA), EMBRACE (via LIANA), LIANA consensus, LRdb, NicheNet v1, NicheNet v2, OmniPath ligrecextra, Ramilowski 2015, connectomeDB2020, iTALK; plasma membrane ligand; literature supported; predicted; stimulation; PMID 26198319, 32196115, 11518718
8. THBS2 (Thrombospondin-2): listed by CellTalkDB, EMBRACE (via LIANA), LIANA consensus, LRdb, NicheNet v2, OmniPath ligrecextra, Ramilowski 2015, iTALK; putative; PMID 32196115
9. HLA-C (HLA class I histocompatibility antigen, C alpha chain): listed by CellTalkDB, LRdb, OmniPath ligrecextra, Ramilowski 2015, iTALK; putative; PMID 32196115
10. ADAM10 (Disintegrin and metalloproteinase domain-containing protein 10): listed by NicheNet v2
11. ADAM17 (Disintegrin and metalloproteinase domain-containing protein 17): listed by NicheNet v2